Organism: Thermococcus onnurineus (strain NA1)

Sub-pathway: UMP from uracil
Step 1 of 1: Uracil phosphoribosyltransferase, gene upp (TON_0314), UniProt B6YTB2, EC 2.4.2.9
  UMP + diphosphate = 5-phospho-alpha-D-ribose 1-diphosphate + uracil [RHEA:13017]
  Cofactors: Mg(2+)
  Regulation: Allosterically activated by GTP.
  Function: Catalyzes the conversion of uracil and 5-phospho-alpha-D-ribose 1-diphosphate (PRPP) to UMP and diphosphate.
  Evidence for the pathway: by sequence model

Pathway: UMP biosynthesis via salvage pathway (pyrimidine metabolism) in Thermococcus onnurineus (strain NA1).
